MetaCyc pathway: chondroitin biosynthesis

5 reactions in ModelSEED biochemistry, ordered through shared intermediates.

1. rxn17540 | N-acetylgalactosaminyltransferase I | UDP-N-acetyl-D-galactosamine + GLUCURONYL-ETCETERA-GALACTOSYLPROTEOGLYC <=> UDP + H+ + ACETYL-ETCETERA-GALACTOSYLPROTEOGLYCAN | EC 2.4.1.174
2. rxn42167 | unnamed reaction | UDP-GalNAc + GlcA-GalNAc-GlcA-Gal-Gal-Xyl-Proteins <=> UDP + H+ + GalNAc-GlcA-GalNAc-GlcA-Gal-Gal-Xyl-Pr | EC 2.4.1.175
3. rxn43090 | unnamed reaction | GalNAc-GlcA-GalNAc-GlcA-Gal-Gal-Xyl-Pr <=> CHONDROITIN
4. rxn44129 | unnamed reaction | GlcA-Gal-Gal-Xyl-Proteins + UDP-GalNAc <=> UDP + H+ | EC 2.4.1.174
5. rxn44977 | unnamed reaction | UDPglucuronate + GalNAc-GlcA-Gal-Gal-Xyl-Proteins <=> UDP + H+ | EC 2.4.1.226

Classes: Glycosaminoglycan Biosynthesis; Polysaccharide Biosynthesis; Glycan Biosynthesis; Glycan Pathways; Carbohydrate Biosynthesis

Contained in: dermatan sulfate biosynthesis; chondroitin sulfate biosynthesis